CellML model, repository biosimulations/biosimulations-physiome: Weinstein_2000_AE1

Publication: PMID 10894785

This is the CellML description of the Weinstein 2000 quantitative model of AE1 (Cl/HCO3 exchanger)
renal ion transport kidney medullary collecting duct

Component concentrations
  values: HCO3_int = 1 mM, HCO3_ext = 50 mM, Cl_int = 0 mM, Cl_ext = 0 mM
  d(HCO3_int)/dtime = 1
  d(HCO3_ext)/dtime = 0
  d(Cl_int)/dtime = 0
  d(Cl_ext)/dtime = 0